Organism: Homo sapiens
Source: PhosphoSitePlus regulatory sites

Modified sites with a known effect (1):
- S114 phosphorylation: NRFTRRAsVCAEAYN | function: protein degradation; enzymatic activity, inhibited; intracellular localization; phosphorylation | process: neural plasticity; transcription, altered | note: inhibits CREB phosphorylation | PMID 15187164; 33608270; 33649504

Protein: PRKAR2B (protein kinase cAMP-dependent type II regulatory subunit beta)
Protein type: Mitochondrial; Protein kinase, regulatory subunit
UniProt: P31323
